Pathway figure: Impaired hepatic mitochondrial function during early lactation in dairy cows: Association with protein lysine acetylation
Paper: Impaired hepatic mitochondrial function during early lactation in dairy cows: Association with protein lysine acetylation. Mercedes García-Roche, et al. PLoS One. 2019;14(3):e0213780. PMC6417696, F7
Text mining of the figure suggests these Mus musculus genes: Tg, Prot, Sirt3, Ack, Cle

Caption: Lipid reserves are mobilized during early lactation, NEFA reach the blood stream and enter the hepatocyte where they are oxidized to acetyl-CoA in the β-oxidation pathway. The increase in Acetyl-CoA levels leads to acetylation of protein lysine residues. Lower levels of sirtuin 3 (SIRT3) in the liver of G1 cows may contribute to the increase in protein acetylation (AcK-Prot) in the G1 group with respect to the G0 group. Protein lysine acetylation impacts negatively on electron transport chain activity (ETC), Krebs cycle and β-oxidation resulting in an impaired oxidation of NEFA that are re-esterified to triglycerides (TG), giving rise to fatty liver.
